quercetin 2,3-dioxygenase
KEGG ortholog K07155
Symbol: qodI
EC: 1.13.11.24

Functional classification
KEGG Orthology (KO) > Not Included in Pathway or Brite > Unclassified: metabolism > Enzymes with EC numbers
Enzymes > 1. Oxidoreductases > 1.13  Acting on single donors with incorporation of molecular oxygen (oxygenases) > 1.13.11  With incorporation of two atoms of oxygen > 1.13.11.24  quercetin 2,3-dioxygenase

Genes in model organisms
Bacillus subtilis subsp. subtilis 168: qodI

Cross-references
COG: COG1917
GO: 0008127

References
Bowater L et al. Bacillus subtilis YxaG is a novel Fe-containing quercetin 2,3-dioxygenase. FEBS Lett 557:45-8 (2004) doi:10.1016/S0014-5793(03)01439-X
